Pathway figure: Signal transduction pathways of necroptosis under HS
Paper: The mechanisms behind heatstroke-induced intestinal damage. Minshu Sun, et al. Cell Death Discov. 2024;10(NA). PMC11519599, F2
Automatic matches of the figure's words to Homo sapiens gene names (unchecked): TRADD, RIPK1, TRAF2, MLKL, FADD, RIPK3, ZBP1, TLR3, HSF1

Caption: Necroptosis is often triggered by extracellular stimuli. Its activation relies on a variety of receptors, such as CD95, TNF, and so on. When a ligand (such as TNF-α) binds to a receptor, Complex I can be formed. This complex can promote cell survival through the NF-κB pathway. However, when the interacting components of TNFR1 change, complex I will become complex II. Normally, caspase-8 in Complex II can trigger apoptosis by activating the classic caspase cascade. Conversely, when the signal of caspase-8 is blocked, RIP3 in the cell will be activated to form the necrosome, and then the MLKL will be phosphorylated. Activated MLKL serves as an initiation signal, leading to necroptosis. In recent years, it was found that in heatstroke, the production of ROS and the occurrence of necroptosis promote each other. In addition, there are two RIP1-independent necroptosis pathways, which are mediated by ZBP1 and TLR3, respectively
